Pathway figure: Schematic representation of mechanism of VEGFR activation and downstream signalling pathways
Paper: Structural Basis for Vascular Endothelial Growth Factor Receptor Activation and Implications for Disease Therapy. Faheem Shaik, et al. Biomolecules. 2020 Dec;10(12):1673. PMC7765180, F4

Caption: (A) Schematic representation of mechanism of VEGFR activation and downstream signalling pathways. A covalently linked VEGF dimer (yellow) binds to second and third extracellular immunoglobulin (IgG)-like domains of VEGFR that leads to dimerization of receptors with homotypic contacts between the fifth and seventh IgG-like domains. The complex is also stabilised with additional contacts at transmembrane and juxtamembrane regions that leads to phosphorylation of various tyrosine kinase residues that trigger downstream pathways such as the Ras-Raf-MEK-Erk pathway, p38-MAPK pathway and PI3K-Akt pathway. (B) Location of various tyrosine residues that undergo phosphorylation in three different VEGFRs. Domains are juxtamembrane domain, JMD; kinase domain-N-lobe, KD-N; kinase domain insert, KD-I; kinase domain-C-lobe, KD-C; and C-terminal tail, CT.
